FMN-dependent NADH-azoreductase
Rhea reaction RHEA:55872

Enzyme classification: EC 1.7.1.17, FMN-dependent NADH-azoreductase
Equation: N,N-dimethyl-1,4-phenylenediamine + anthranilate + 2 NAD(+) = 2-(4-dimethylaminophenyl)diazenylbenzoate + 2 NADH + 2 H(+)
Left side:
- N,N-dimethyl-1,4-phenylenediamine: CHEBI:15783; formula C8H12N2, charge 0; SMILES CN(C)c1ccc(N)cc1
- anthranilate: CHEBI:16567; formula C7H6NO2, charge -1; SMILES Nc1ccccc1C(=O)[O-]
- 2 x NAD(+) [NAD(1−)]: CHEBI:57540; formula C21H26N7O14P2, charge -1; SMILES NC(=O)c1ccc[n+]([C@@H]2O[C@H](COP(=O)([O-])OP(=O)([O-])OC[C@H]3O[C@@H](n4cnc5c(N)ncnc54)[C@H](O)[C@@H]3O)[C@@H](O)[C@H]2O)c1
Right side:
- 2-(4-dimethylaminophenyl)diazenylbenzoate [methyl red(1−)]: CHEBI:71579; formula C15H14N3O2, charge -1; SMILES CN(C)c1ccc(/N=N/c2ccccc2C(=O)[O-])cc1
- 2 x NADH [NADH(2−)]: CHEBI:57945; formula C21H27N7O14P2, charge -2; SMILES NC(=O)C1=CN([C@@H]2O[C@H](COP(=O)([O-])OP(=O)([O-])OC[C@H]3O[C@@H](n4cnc5c(N)ncnc54)[C@H](O)[C@@H]3O)[C@@H](O)[C@H]2O)C=CC1
- 2 x H(+) [hydron]: CHEBI:15378; formula H, charge 1; SMILES [H+]
Reaction SMILES (left to right): CN(C)C1=CC=C(N)C=C1.NC1=C(C(=O)[O-])C=CC=C1.NC(=O)C1=CC=C[N+]([C@@H]2O[C@H](COP(=O)([O-])OP(=O)([O-])OC[C@H]3O[C@@H](N4C=NC5=C4N=CN=C5N)[C@H](O)[C@@H]3O)[C@@H](O)[C@H]2O)=C1.NC(=O)C1=CC=C[N+]([C@@H]2O[C@H](COP(=O)([O-])OP(=O)([O-])OC[C@H]3O[C@@H](N4C=NC5=C4N=CN=C5N)[C@H](O)[C@@H]3O)[C@@H](O)[C@H]2O)=C1>>CN(C)C1=CC=C(/N=N/C2=CC=CC=C2C(=O)[O-])C=C1.NC(=O)C1=CN([C@@H]2O[C@H](COP(=O)([O-])OP(=O)([O-])OC[C@H]3O[C@@H](N4C=NC5=C4N=CN=C5N)[C@H](O)[C@@H]3O)[C@@H](O)[C@H]2O)C=CC1.NC(=O)C1=CN([C@@H]2O[C@H](COP(=O)([O-])OP(=O)([O-])OC[C@H]3O[C@@H](N4C=NC5=C4N=CN=C5N)[C@H](O)[C@@H]3O)[C@@H](O)[C@H]2O)C=CC1.[H+].[H+]
Status: approved, chemically balanced.
Cross-references: EcoCyc RXN0-5375; MetaCyc RXN0-5375; KEGG R12035

Enzymes curated in Swiss-Prot (287 proteins, 233 organisms):
- Bacillus subtilis (strain 168): azoR2, FMN-dependent NADH:quinone oxidoreductase 2 (O32224; physiological direction right-to-left; experimental; PMID:17284825); azoR1, FMN-dependent NADH:quinone oxidoreductase 1 (O35022; by sequence model)
- Enterococcus faecalis (strain ATCC 700802 / V583): azoR, FMN-dependent NADH:quinone oxidoreductase (Q831B2; physiological direction right-to-left; experimental; PMID:15003265)
- Escherichia coli (strain K12): azoR, FMN-dependent NADH:quinone oxidoreductase (P41407; physiological direction right-to-left; experimental; PMID:11583992, PMID:18337254)
- Pseudomonas aeruginosa (strain ATCC 15692 / DSM 22644 / CIP 104116 / JCM 14847 / LMG 12228 / 1C / PRS 101 / PAO1): azoR3, FMN-dependent NADH:quinone oxidoreductase 3 (Q9HZ17; physiological direction right-to-left; experimental; PMID:20417637); azoR2, FMN-dependent NADH:quinone oxidoreductase 2 (Q9I2E2; physiological direction right-to-left; experimental; PMID:20417637); azoR1, FMN-dependent NAD(P)H:quinone oxidoreductase 1 (Q9I5F3; physiological direction right-to-left; experimental; PMID:17904577, PMID:20057057)
- Acidobacterium capsulatum (strain ATCC 51196 / DSM 11244 / BCRC 80197 / JCM 7670 / NBRC 15755 / NCIMB 13165 / 161): azoR, FMN-dependent NADH:quinone oxidoreductase (C1F513; by sequence model)
- Acidovorax ebreus (strain TPSY) (Diaphorobacter sp. (strain TPSY)): azoR, FMN-dependent NADH:quinone oxidoreductase (B9MI46; by sequence model)
- Acidovorax sp. (strain JS42): azoR, FMN-dependent NADH:quinone oxidoreductase (A1W8C6; by sequence model)
- Aeromonas salmonicida (strain A449): azoR, FMN-dependent NADH:quinone oxidoreductase (A4SMX2; by sequence model)
- Agrobacterium fabrum (strain C58 / ATCC 33970) (Agrobacterium tumefaciens (strain C58)): azoR, FMN-dependent NADH:quinone oxidoreductase (Q8UG34; by sequence model)
- Albidiferax ferrireducens (strain ATCC BAA-621 / DSM 15236 / T118) (Rhodoferax ferrireducens): azoR, FMN-dependent NADH:quinone oxidoreductase (Q220J4; by sequence model)
- Alcanivorax borkumensis (strain ATCC 700651 / DSM 11573 / NCIMB 13689 / SK2): azoR, FMN-dependent NADH:quinone oxidoreductase (Q0VTN3; by sequence model)
- Alkalilimnicola ehrlichii (strain ATCC BAA-1101 / DSM 17681 / MLHE-1): azoR, FMN-dependent NADH:quinone oxidoreductase (Q0A5T4; by sequence model)
- Alteromonas mediterranea (strain DSM 17117 / CIP 110805 / LMG 28347 / Deep ecotype): azoR, FMN-dependent NADH:quinone oxidoreductase (B4RTK8; by sequence model)
- Anoxybacillus flavithermus (strain DSM 21510 / WK1): azoR, FMN-dependent NADH:quinone oxidoreductase (B7GLH3; by sequence model)
- Aromatoleum aromaticum (strain DSM 19018 / LMG 30748 / EbN1) (Azoarcus sp. (strain EbN1)): azoR, FMN-dependent NADH:quinone oxidoreductase (Q5P2Y9; by sequence model)
- Azoarcus olearius: azoR, FMN-dependent NADH:quinone oxidoreductase (A1KAY0; by sequence model)
- Azorhizobium caulinodans (strain ATCC 43989 / DSM 5975 / JCM 20966 / LMG 6465 / NBRC 14845 / NCIMB 13405 / ORS 571): azoR, FMN-dependent NADH:quinone oxidoreductase (A8I0R2; by sequence model)
- Azospirillum brasilense: azoR, FMN-dependent NADH:quinone oxidoreductase (Q9L867; by sequence model)
- Azotobacter vinelandii (strain DJ / ATCC BAA-1303): azoR, FMN-dependent NADH:quinone oxidoreductase (C1DED8; by sequence model)
- Bacillus anthracis: azoR4, FMN-dependent NADH:quinone oxidoreductase 4 (Q81JP2; by sequence model); azoR3, FMN-dependent NADH:quinone oxidoreductase 3 (Q81R20; by sequence model); azoR2, FMN-dependent NADH:quinone oxidoreductase 2 (Q81RX7; by sequence model); azoR1, FMN-dependent NADH:quinone oxidoreductase 1 (Q81UB2; by sequence model)
- Bacillus cereus (strain ATCC 10987 / NRS 248): azoR4, FMN-dependent NADH:quinone oxidoreductase 4 (Q72X39; by sequence model); azoR3, FMN-dependent NADH:quinone oxidoreductase 3 (Q738X4; by sequence model); azoR2, FMN-dependent NADH:quinone oxidoreductase 2 (Q739Z4; by sequence model); azoR1, FMN-dependent NADH:quinone oxidoreductase 1 (Q73CJ5; by sequence model)
- Bacillus cereus (strain ATCC 14579 / DSM 31 / CCUG 7414 / JCM 2152 / NBRC 15305 / NCIMB 9373 / NCTC 2599 / NRRL B-3711): azoR3, FMN-dependent NADH:quinone oxidoreductase 3 (Q814L8; by sequence model); azoR2, FMN-dependent NADH:quinone oxidoreductase 2 (Q81E02; by sequence model); azoR1, FMN-dependent NADH:quinone oxidoreductase 1 (Q81EX6; by sequence model)
- Bacillus cereus (strain ZK / E33L): azoR4, FMN-dependent NADH:quinone oxidoreductase 4 (Q630J1; by sequence model); azoR3, FMN-dependent NADH:quinone oxidoreductase 3 (Q63BV2; by sequence model); azoR2, FMN-dependent NADH:quinone oxidoreductase 2 (Q63CP4; by sequence model); azoR1, FMN-dependent NADH:quinone oxidoreductase 1 (Q63F37; by sequence model)
- Bacillus licheniformis (strain ATCC 14580 / DSM 13 / JCM 2505 / CCUG 7422 / NBRC 12200 / NCIMB 9375 / NCTC 10341 / NRRL NRS-1264 / Gibson 46): azoR2, FMN-dependent NADH:quinone oxidoreductase 2 (Q65EW6; by sequence model); azoR1, FMN-dependent NADH:quinone oxidoreductase 1 (Q65II8; by sequence model)
- Bacillus pumilus (strain SAFR-032): azoR, FMN-dependent NADH:quinone oxidoreductase (A8FA13; by sequence model)
- Bacillus thuringiensis subsp. konkukian (strain 97-27): azoR3, FMN-dependent NADH:quinone oxidoreductase 3 (Q6HAM6; by sequence model); azoR2, FMN-dependent NADH:quinone oxidoreductase 2 (Q6HJC2; by sequence model); azoR1, FMN-dependent NADH:quinone oxidoreductase 1 (Q6HK44; by sequence model)
- Bacillus velezensis (strain DSM 23117 / BGSC 10A6 / LMG 26770 / FZB42) (Bacillus amyloliquefaciens subsp. plantarum): azoR, FMN-dependent NADH:quinone oxidoreductase (A7Z8S7; by sequence model)
- Beijerinckia indica subsp. indica (strain ATCC 9039 / DSM 1715 / NCIMB 8712): azoR, FMN-dependent NADH:quinone oxidoreductase (B2IKT2; by sequence model)
- Bordetella avium (strain 197N): azoR, FMN-dependent NADH:quinone oxidoreductase (Q2KVB0; by sequence model)
- Bordetella bronchiseptica (strain ATCC BAA-588 / NCTC 13252 / RB50) (Alcaligenes bronchisepticus): azoR, FMN-dependent NADH:quinone oxidoreductase (Q7WFP6; by sequence model)
- Bordetella parapertussis (strain 12822 / ATCC BAA-587 / NCTC 13253): azoR, FMN-dependent NADH:quinone oxidoreductase (Q7W488; by sequence model)
- Bordetella petrii (strain ATCC BAA-461 / DSM 12804 / CCUG 43448 / CIP 107267 / Se-1111R): azoR, FMN-dependent NADH:quinone oxidoreductase (A9I4K2; by sequence model)
- Bradyrhizobium diazoefficiens (strain JCM 10833 / BCRC 13528 / IAM 13628 / NBRC 14792 / USDA 110): azoR2, FMN-dependent NADH:quinone oxidoreductase 2 (Q89K13; by sequence model); azoR1, FMN-dependent NADH:quinone oxidoreductase 1 (Q89PW2; by sequence model)
- Bradyrhizobium sp. (strain BTAi1 / ATCC BAA-1182): azoR, FMN-dependent NADH:quinone oxidoreductase (A5EF62; by sequence model)
- Bradyrhizobium sp. (strain ORS 278): azoR, FMN-dependent NADH:quinone oxidoreductase (A4Z112; by sequence model)
- Brevibacillus brevis (strain 47 / JCM 6285 / NBRC 100599): azoR, FMN-dependent NADH:quinone oxidoreductase (C0ZIX8; by sequence model)
- Burkholderia ambifaria (strain MC40-6): azoR, FMN-dependent NADH:quinone oxidoreductase (B1YSF2; by sequence model)
- Burkholderia lata (strain ATCC 17760 / DSM 23089 / LMG 22485 / NCIMB 9086 / R18194 / 383): azoR5, FMN-dependent NADH:quinone oxidoreductase 5 (Q390D0; by sequence model); azoR4, FMN-dependent NADH:quinone oxidoreductase 4 (Q390T2; by sequence model); azoR3, FMN-dependent NADH:quinone oxidoreductase 3 (Q394J5; by sequence model); azoR2, FMN-dependent NADH:quinone oxidoreductase 2 (Q399J3; by sequence model); azoR1, FMN-dependent NADH:quinone oxidoreductase 1 (Q39B00; by sequence model); azoR6, FMN-dependent NADH:quinone oxidoreductase 6 (Q39K00; by sequence model); azoR9, FMN-dependent NADH:quinone oxidoreductase 9 (Q39M02; by sequence model); azoR8, FMN-dependent NADH:quinone oxidoreductase 8 (Q39M29; by sequence model); azoR7, FMN-dependent NADH:quinone oxidoreductase 7 (Q39M92; by sequence model)
- Burkholderia mallei (strain ATCC 23344): azoR, FMN-dependent NADH:quinone oxidoreductase (Q62DD3; by sequence model)
- Burkholderia pseudomallei (strain 1710b): azoR, FMN-dependent NADH:quinone oxidoreductase (Q3JNA7; by sequence model)
- Burkholderia pseudomallei (strain K96243): azoR, FMN-dependent NADH:quinone oxidoreductase (Q63QG7; by sequence model)
- Burkholderia thailandensis (strain ATCC 700388 / DSM 13276 / CCUG 48851 / CIP 106301 / E264): azoR, FMN-dependent NADH:quinone oxidoreductase (Q2SUH7; by sequence model)
- Caldicellulosiruptor bescii (strain ATCC BAA-1888 / DSM 6725 / KCTC 15123 / Z-1320) (Anaerocellum thermophilum): azoR, FMN-dependent NADH:quinone oxidoreductase (B9MQS8; by sequence model)
- Caldicellulosiruptor saccharolyticus (strain ATCC 43494 / DSM 8903 / Tp8T 6331): azoR, FMN-dependent NADH:quinone oxidoreductase (A4XJK7; by sequence model)
- Cellvibrio japonicus (strain Ueda107) (Pseudomonas fluorescens subsp. cellulosa): azoR, FMN-dependent NADH:quinone oxidoreductase (B3PKG0; by sequence model)
- Cereibacter sphaeroides (strain ATCC 17023 / DSM 158 / JCM 6121 / CCUG 31486 / LMG 2827 / NBRC 12203 / NCIMB 8253 / ATH 2.4.1.) (Rhodobacter sphaeroides): azoR, FMN-dependent NADH:quinone oxidoreductase (Q3IVU8; by sequence model)
- Cereibacter sphaeroides (strain ATCC 17029 / ATH 2.4.9) (Rhodobacter sphaeroides): azoR, FMN-dependent NADH:quinone oxidoreductase (A3PQD8; by sequence model)
- Cereibacter sphaeroides (strain KD131 / KCTC 12085) (Rhodobacter sphaeroides): azoR, FMN-dependent NADH:quinone oxidoreductase (B9KUU6; by sequence model)
- Chromobacterium violaceum (strain ATCC 12472 / DSM 30191 / JCM 1249 / CCUG 213 / NBRC 12614 / NCIMB 9131 / NCTC 9757 / MK): azoR, FMN-dependent NADH:quinone oxidoreductase (Q7NWH3; by sequence model)
- Citrifermentans bemidjiense (strain ATCC BAA-1014 / DSM 16622 / JCM 12645 / Bem) (Geobacter bemidjiensis): azoR, FMN-dependent NADH:quinone oxidoreductase (B5EGQ4; by sequence model)
- Citrobacter koseri (strain ATCC BAA-895 / CDC 4225-83 / SGSC4696): azoR, FMN-dependent NADH:quinone oxidoreductase (A8AGG0; by sequence model)
- Clostridium acetobutylicum (strain ATCC 824 / DSM 792 / JCM 1419 / IAM 19013 / LMG 5710 / NBRC 13948 / NRRL B-527 / VKM B-1787 / 2291 / W): azoR2, FMN-dependent NADH:quinone oxidoreductase 2 (Q97DQ1; by sequence model); azoR1, FMN-dependent NADH:quinone oxidoreductase 1 (Q97LF7; by sequence model)
- Clostridium beijerinckii (strain ATCC 51743 / NCIMB 8052) (Clostridium acetobutylicum): azoR, FMN-dependent NADH:quinone oxidoreductase (A6LU79; by sequence model)
- Clostridium botulinum (strain Alaska E43 / Type E3): azoR, FMN-dependent NADH:quinone oxidoreductase (B2V3P0; by sequence model)
- Clostridium botulinum (strain Eklund 17B / Type B): azoR, FMN-dependent NADH:quinone oxidoreductase (B2TRR9; by sequence model)
- Clostridium perfringens (strain 13 / Type A): azoR2, FMN-dependent NADH:quinone oxidoreductase 2 (Q8XM99; by sequence model); azoR1, FMN-dependent NADH:quinone oxidoreductase 1 (Q8XMY2; by sequence model)
- Clostridium perfringens (strain ATCC 13124 / DSM 756 / JCM 1290 / NCIMB 6125 / NCTC 8237 / Type A): azoR, FMN-dependent NADH:quinone oxidoreductase (Q0TSZ6; by sequence model)
- Clostridium perfringens (strain SM101 / Type A): azoR, FMN-dependent NADH:quinone oxidoreductase (Q0SUV5; by sequence model)
- Colwellia psychrerythraea (strain 34H / ATCC BAA-681) (Vibrio psychroerythus): azoR2, FMN-dependent NADH:quinone oxidoreductase 2 (Q47ZU7; by sequence model); azoR1, FMN-dependent NADH:quinone oxidoreductase 1 (Q484U8; by sequence model)
- Coprothermobacter proteolyticus (strain ATCC 35245 / DSM 5265 / OCM 4 / BT): azoR, FMN-dependent NADH:quinone oxidoreductase (B5Y659; by sequence model)
- Cronobacter sakazakii (strain ATCC BAA-894) (Enterobacter sakazakii): azoR, FMN-dependent NADH:quinone oxidoreductase (A7MEJ8; by sequence model)
- Cupriavidus necator (strain ATCC 17699 / DSM 428 / KCTC 22496 / NCIMB 10442 / H16 / Stanier 337) (Ralstonia eutropha): azoR, FMN-dependent NADH:quinone oxidoreductase (Q0KBB2; by sequence model)
- Cupriavidus pinatubonensis (strain JMP 134 / LMG 1197) (Cupriavidus necator (strain JMP 134)): azoR2, FMN-dependent NADH:quinone oxidoreductase 2 (Q46W52; by sequence model); azoR1, FMN-dependent NADH:quinone oxidoreductase 1 (Q471X2; by sequence model)
- Dechloromonas aromatica (strain RCB): azoR, FMN-dependent NADH:quinone oxidoreductase (Q47G91; by sequence model)
- Delftia acidovorans (strain DSM 14801 / SPH-1): azoR, FMN-dependent NADH:quinone oxidoreductase (A9C3B1; by sequence model)
- Desulfotalea psychrophila (strain LSv54 / DSM 12343): azoR, FMN-dependent NADH:quinone oxidoreductase (Q6ALS1; by sequence model)
- Erythrobacter litoralis (strain HTCC2594): azoR, FMN-dependent NADH:quinone oxidoreductase (Q2N970; by sequence model)
- Escherichia coli (strain ATCC 8739 / DSM 1576 / NBRC 3972 / NCIMB 8545 / WDCM 00012 / Crooks): azoR, FMN-dependent NADH:quinone oxidoreductase (B1ISN3; by sequence model)
- Escherichia coli (strain UTI89 / UPEC): azoR, FMN-dependent NADH:quinone oxidoreductase (Q1RC02; by sequence model)
- Escherichia coli O139:H28 (strain E24377A / ETEC): azoR, FMN-dependent NADH:quinone oxidoreductase (A7ZLK8; by sequence model)
- Escherichia coli O157:H7: azoR, FMN-dependent NADH:quinone oxidoreductase (Q8X9S9; by sequence model)
- Escherichia coli O6:H1 (strain CFT073 / ATCC 700928 / UPEC): azoR, FMN-dependent NADH:quinone oxidoreductase (Q8FHN0; by sequence model)
- Escherichia coli O6:K15:H31 (strain 536 / UPEC): azoR, FMN-dependent NADH:quinone oxidoreductase (Q0TI03; by sequence model)
- Escherichia coli O9:H4 (strain HS): azoR, FMN-dependent NADH:quinone oxidoreductase (A7ZZX1; by sequence model)
- Exiguobacterium sp. (strain ATCC BAA-1283 / AT1b): azoR, FMN-dependent NADH:quinone oxidoreductase (C4L0W8; by sequence model)
- Francisella philomiragia subsp. philomiragia (strain ATCC 25017 / CCUG 19701 / FSC 153 / O#319-036): azoR, FMN-dependent NADH:quinone oxidoreductase (B0TWJ9; by sequence model)
- Frankia alni (strain DSM 45986 / CECT 9034 / ACN14a): azoR, FMN-dependent NADH:quinone oxidoreductase (Q0RRM3; by sequence model)
- Frankia casuarinae (strain DSM 45818 / CECT 9043 / HFP020203 / CcI3): azoR, FMN-dependent NADH:quinone oxidoreductase (Q2JFC9; by sequence model)
- Geobacillus kaustophilus (strain HTA426): azoR, FMN-dependent NADH:quinone oxidoreductase (Q5KUC3; by sequence model)
- Geobacillus stearothermophilus (Bacillus stearothermophilus): azoR, FMN-dependent NADH:quinone oxidoreductase (Q9X4K2; by sequence model)
- Geotalea uraniireducens (strain Rf4) (Geobacter uraniireducens): azoR, FMN-dependent NADH:quinone oxidoreductase (A5GAC6; by sequence model)
- Gluconacetobacter diazotrophicus (strain ATCC 49037 / DSM 5601 / CCUG 37298 / CIP 103539 / LMG 7603 / PAl5): azoR, FMN-dependent NADH:quinone oxidoreductase (A9H9I9; by sequence model)
- Gluconobacter oxydans (strain 621H) (Gluconobacter suboxydans): azoR, FMN-dependent NADH:quinone oxidoreductase (Q5FSL0; by sequence model)
- Granulibacter bethesdensis (strain ATCC BAA-1260 / CGDNIH1): azoR, FMN-dependent NADH:quinone oxidoreductase (Q0BTA0; by sequence model)
- Haemophilus influenzae (strain 86-028NP): azoR, FMN-dependent NADH:quinone oxidoreductase (Q4QK76; by sequence model)
- Haemophilus influenzae (strain ATCC 51907 / DSM 11121 / KW20 / Rd): azoR, FMN-dependent NADH:quinone oxidoreductase (P43013; by sequence model)
- Haemophilus influenzae (strain PittEE): azoR, FMN-dependent NADH:quinone oxidoreductase (A5UBX3; by sequence model)
- Haemophilus influenzae (strain PittGG): azoR, FMN-dependent NADH:quinone oxidoreductase (A5UEK0; by sequence model)
- Hahella chejuensis (strain KCTC 2396): azoR2, FMN-dependent NADH:quinone oxidoreductase 2 (Q2SGY7; by sequence model); azoR1, FMN-dependent NADH:quinone oxidoreductase 1 (Q2SMF5; by sequence model)
- Halalkalibacterium halodurans (strain ATCC BAA-125 / DSM 18197 / FERM 7344 / JCM 9153 / C-125) (Bacillus halodurans): azoR3, FMN-dependent NADH:quinone oxidoreductase 3 (Q9K5P5; by sequence model); azoR2, FMN-dependent NADH:quinone oxidoreductase 2 (Q9K672; by sequence model); azoR1, FMN-dependent NADH:quinone oxidoreductase 1 (Q9KBG1; by sequence model)
- Herminiimonas arsenicoxydans: azoR, FMN-dependent NADH:quinone oxidoreductase (A4G2N3; by sequence model)
- Hydrogenovibrio crunogenus (strain DSM 25203 / XCL-2) (Thiomicrospira crunogena): azoR, FMN-dependent NADH:quinone oxidoreductase (Q31DX4; by sequence model)
- Hyphomonas neptunium (strain ATCC 15444): azoR, FMN-dependent NADH:quinone oxidoreductase (Q0C3K3; by sequence model)
- Idiomarina loihiensis (strain ATCC BAA-735 / DSM 15497 / L2-TR): azoR1, FMN-dependent NADH:quinone oxidoreductase 1 (Q5QYY9; by sequence model); azoR2, FMN-dependent NADH:quinone oxidoreductase 2 (Q5R0V3; by sequence model)
- Jannaschia sp. (strain CCS1): azoR2, FMN-dependent NADH:quinone oxidoreductase 2 (Q28QS5; by sequence model); azoR1, FMN-dependent NADH:quinone oxidoreductase 1 (Q28UD5; by sequence model)
- Kineococcus radiotolerans (strain ATCC BAA-149 / DSM 14245 / SRS30216): azoR, FMN-dependent NADH:quinone oxidoreductase (A6W4I5; by sequence model)
- Lachnoclostridium phytofermentans (strain ATCC 700394 / DSM 18823 / ISDg) (Clostridium phytofermentans): azoR, FMN-dependent NADH:quinone oxidoreductase (A9KM25; by sequence model)
- Lactiplantibacillus plantarum (strain ATCC BAA-793 / NCIMB 8826 / WCFS1) (Lactobacillus plantarum): azoR2, FMN-dependent NADH:quinone oxidoreductase 2 (Q88Y41; by sequence model); azoR1, FMN-dependent NADH:quinone oxidoreductase 1 (Q890E7; by sequence model)
- Lactococcus lactis subsp. cremoris (strain SK11): azoR, FMN-dependent NADH:quinone oxidoreductase (Q031U1; by sequence model)
- Lactococcus lactis subsp. lactis (strain IL1403) (Streptococcus lactis): azoR2, FMN-dependent NADH:quinone oxidoreductase 2 (Q9CIH9; by sequence model); azoR1, FMN-dependent NADH:quinone oxidoreductase 1 (Q9CJ86; by sequence model)
- Laribacter hongkongensis (strain HLHK9): azoR, FMN-dependent NADH:quinone oxidoreductase (C1D6X4; by sequence model)
- Legionella pneumophila subsp. pneumophila (strain Philadelphia 1 / ATCC 33152 / DSM 7513): azoR, FMN-dependent NADH:quinone oxidoreductase (Q5ZT75; by sequence model)
- Leptothrix cholodnii (strain ATCC 51168 / LMG 8142 / SP-6) (Leptothrix discophora (strain SP-6)): azoR, FMN-dependent NADH:quinone oxidoreductase (B1XW54; by sequence model)
- Listeria innocua serovar 6a (strain ATCC BAA-680 / CLIP 11262): azoR2, FMN-dependent NADH:quinone oxidoreductase 2 (Q92DN4; by sequence model); azoR1, FMN-dependent NADH:quinone oxidoreductase 1 (Q92E41; by sequence model)
- Listeria monocytogenes serotype 4b (strain F2365): azoR2, FMN-dependent NADH:quinone oxidoreductase 2 (Q722D2; by sequence model); azoR1, FMN-dependent NADH:quinone oxidoreductase 1 (Q722T9; by sequence model)
- Listeria monocytogenes serovar 1/2a (strain ATCC BAA-679 / EGD-e): azoR2, FMN-dependent NADH:quinone oxidoreductase 2 (Q8Y8V6; by sequence model); azoR1, FMN-dependent NADH:quinone oxidoreductase 1 (Q8Y9C1; by sequence model)
- Macrococcoides caseolyticum (strain JCSC5402) (Macrococcus caseolyticus): azoR, FMN-dependent NADH:quinone oxidoreductase (B9E9A2; by sequence model)
- Malacoplasma penetrans (strain HF-2) (Mycoplasma penetrans): azoR, FMN-dependent NADH:quinone oxidoreductase (Q8EWL4; by sequence model)
- Marinomonas sp. (strain MWYL1): azoR, FMN-dependent NADH:quinone oxidoreductase (A6VTC3; by sequence model)
- Mesomycoplasma hyopneumoniae (strain 232) (Mycoplasma hyopneumoniae): azoR, FMN-dependent NADH:quinone oxidoreductase (Q600K1; by sequence model)
- Mesomycoplasma hyopneumoniae (strain 7448) (Mycoplasma hyopneumoniae): azoR, FMN-dependent NADH:quinone oxidoreductase (Q4A7R7; by sequence model)
- Mesomycoplasma hyopneumoniae (strain J / ATCC 25934 / NCTC 10110) (Mycoplasma hyopneumoniae): azoR, FMN-dependent NADH:quinone oxidoreductase (Q4A9N3; by sequence model)
- Mesoplasma florum (strain ATCC 33453 / NBRC 100688 / NCTC 11704 / L1) (Acholeplasma florum): azoR2, FMN-dependent NADH:quinone oxidoreductase 2 (Q6F265; by sequence model); azoR1, FMN-dependent NADH:quinone oxidoreductase 1 (Q6F271; by sequence model)
- Mesorhizobium japonicum (strain LMG 29417 / CECT 9101 / MAFF 303099) (Mesorhizobium loti (strain MAFF 303099)): azoR, FMN-dependent NADH:quinone oxidoreductase (Q98IF8; by sequence model)
- Metamycoplasma arthritidis (strain 158L3-1) (Mycoplasma arthritidis): azoR, FMN-dependent NADH:quinone oxidoreductase (B3PM20; by sequence model)
- Methylobacterium nodulans (strain LMG 21967 / CNCM I-2342 / ORS 2060): azoR, FMN-dependent NADH:quinone oxidoreductase (B8IER1; by sequence model)
- Methylobacterium radiotolerans (strain ATCC 27329 / DSM 1819 / JCM 2831 / NBRC 15690 / NCIMB 10815 / 0-1): azoR, FMN-dependent NADH:quinone oxidoreductase (B1M4X4; by sequence model)
- Methylocella silvestris (strain DSM 15510 / CIP 108128 / LMG 27833 / NCIMB 13906 / BL2): azoR, FMN-dependent NADH:quinone oxidoreductase (B8EJL7; by sequence model)
- Methylorubrum extorquens (strain CM4 / NCIMB 13688) (Methylobacterium extorquens): azoR, FMN-dependent NADH:quinone oxidoreductase (B7KYE7; by sequence model)
- Methylorubrum extorquens (strain PA1) (Methylobacterium extorquens): azoR, FMN-dependent NADH:quinone oxidoreductase (A9W4C5; by sequence model)
- Methylorubrum populi (strain ATCC BAA-705 / NCIMB 13946 / BJ001) (Methylobacterium populi): azoR, FMN-dependent NADH:quinone oxidoreductase (B1ZKG7; by sequence model)
- Mycoplasma capricolum subsp. capricolum (strain California kid / ATCC 27343 / NCTC 10154): azoR, FMN-dependent NADH:quinone oxidoreductase (Q2ST93; by sequence model)
- Mycoplasma mobile (strain ATCC 43663 / 163K / NCTC 11711) (Mesomycoplasma mobile): azoR, FMN-dependent NADH:quinone oxidoreductase (Q6KHU1; by sequence model)
- Mycoplasma mycoides subsp. mycoides SC (strain CCUG 32753 / NCTC 10114 / PG1): azoR, FMN-dependent NADH:quinone oxidoreductase (Q6MUK2; by sequence model)
- Mycoplasmoides gallisepticum (strain R(low / passage 15 / clone 2)) (Mycoplasma gallisepticum): azoR, FMN-dependent NADH:quinone oxidoreductase (Q7NAW1; by sequence model)
- Mycoplasmoides genitalium (strain ATCC 33530 / DSM 19775 / NCTC 10195 / G37) (Mycoplasma genitalium): azoR, FMN-dependent NADH:quinone oxidoreductase (P47575; by sequence model)
- Mycoplasmoides pneumoniae (strain ATCC 29342 / M129 / Subtype 1) (Mycoplasma pneumoniae): azoR, FMN-dependent NADH:quinone oxidoreductase (P75305; by sequence model)
- Mycoplasmopsis pulmonis (strain UAB CTIP) (Mycoplasma pulmonis): azoR, FMN-dependent NADH:quinone oxidoreductase (Q98QP9; by sequence model)
- Mycoplasmopsis synoviae (strain 53) (Mycoplasma synoviae): azoR, FMN-dependent NADH:quinone oxidoreductase (Q4A6W2; by sequence model)
- Nitratidesulfovibrio vulgaris (strain ATCC 29579 / DSM 644 / CCUG 34227 / NCIMB 8303 / VKM B-1760 / Hildenborough) (Desulfovibrio vulgaris): azoR, FMN-dependent NADH:quinone oxidoreductase (Q728Q5; by sequence model)
- Nitratidesulfovibrio vulgaris (strain DP4) (Desulfovibrio vulgaris): azoR, FMN-dependent NADH:quinone oxidoreductase (A1VBA6; by sequence model)
- Nocardia farcinica (strain IFM 10152): azoR, FMN-dependent NADH:quinone oxidoreductase (Q5YR63; by sequence model)
- Nostoc punctiforme (strain ATCC 29133 / PCC 73102): azoR, FMN-dependent NADH:quinone oxidoreductase (B2IX28; by sequence model)
- Nostoc sp. (strain PCC 7120 / SAG 25.82 / UTEX 2576): azoR, FMN-dependent NADH:quinone oxidoreductase (Q8YV76; by sequence model)
- Opitutus terrae (strain DSM 11246 / JCM 15787 / PB90-1): azoR, FMN-dependent NADH:quinone oxidoreductase (B1ZNL9; by sequence model)
- Paraburkholderia phymatum (strain DSM 17167 / CIP 108236 / LMG 21445 / STM815) (Burkholderia phymatum): azoR, FMN-dependent NADH:quinone oxidoreductase (B2JHJ1; by sequence model)
- Parafrankia sp. (strain EAN1pec): azoR, FMN-dependent NADH:quinone oxidoreductase (A8LAY7; by sequence model)
- Pectobacterium atrosepticum (strain SCRI 1043 / ATCC BAA-672) (Erwinia carotovora subsp. atroseptica): azoR, FMN-dependent NADH:quinone oxidoreductase (Q6D5N6; by sequence model)
- Pelagibacter ubique (strain HTCC1062): azoR, FMN-dependent NADH:quinone oxidoreductase (Q4FMI9; by sequence model)
- Photobacterium profundum (strain SS9): azoR2, FMN-dependent NADH:quinone oxidoreductase 2 (Q6LFW5; by sequence model); azoR1, FMN-dependent NADH:quinone oxidoreductase 1 (Q6LQR4; by sequence model)
- Photorhabdus laumondii subsp. laumondii (strain DSM 15139 / CIP 105565 / TT01) (Photorhabdus luminescens subsp. laumondii): azoR, FMN-dependent NADH:quinone oxidoreductase (Q7N511; by sequence model)
- Polaromonas naphthalenivorans (strain CJ2): azoR, FMN-dependent NADH:quinone oxidoreductase (A1VMH6; by sequence model)
- Pseudoalteromonas atlantica (strain T6c / ATCC BAA-1087): azoR, FMN-dependent NADH:quinone oxidoreductase (Q15SU5; by sequence model)
- Pseudomonas fluorescens (strain ATCC BAA-477 / NRRL B-23932 / Pf-5): azoR5, FMN-dependent NADH:quinone oxidoreductase 5 (Q4KC17; by sequence model); azoR4, FMN-dependent NADH:quinone oxidoreductase 4 (Q4KEN7; by sequence model); azoR3, FMN-dependent NADH:quinone oxidoreductase 3 (Q4KF31; by sequence model); azoR2, FMN-dependent NADH:quinone oxidoreductase 2 (Q4KGG0; by sequence model); azoR1, FMN-dependent NADH:quinone oxidoreductase 1 (Q4KJ26; by sequence model)
- Pseudomonas fluorescens (strain Pf0-1): azoR3, FMN-dependent NADH:quinone oxidoreductase 3 (Q3KD08; by sequence model); azoR2, FMN-dependent NADH:quinone oxidoreductase 2 (Q3KGD1; by sequence model); azoR1, FMN-dependent NADH:quinone oxidoreductase 1 (Q3KIU3; by sequence model)
- Pseudomonas putida (strain ATCC 47054 / DSM 6125 / CFBP 8728 / NCIMB 11950 / KT2440): azoR2, FMN-dependent NADH:quinone oxidoreductase 2 (Q88EC8; by sequence model); azoR1, FMN-dependent NADH:quinone oxidoreductase 1 (Q88IY3; by sequence model)
- Pseudomonas savastanoi pv. phaseolicola (strain 1448A / Race 6) (Pseudomonas syringae pv. phaseolicola (strain 1448A / Race 6)): azoR, FMN-dependent NADH:quinone oxidoreductase (Q48JI0; by sequence model)
- Pseudomonas syringae pv. syringae (strain B728a): azoR, FMN-dependent NADH:quinone oxidoreductase (Q4ZS35; by sequence model)
- Pseudomonas syringae pv. tomato (strain ATCC BAA-871 / DC3000): azoR2, FMN-dependent NADH:quinone oxidoreductase 2 (Q87UC3; by sequence model); azoR1, FMN-dependent NADH:quinone oxidoreductase 1 (Q880L8; by sequence model)
- Psychromonas ingrahamii (strain DSM 17664 / CCUG 51855 / 37): azoR, FMN-dependent NADH:quinone oxidoreductase (A1SUA7; by sequence model)
- Ralstonia nicotianae (strain ATCC BAA-1114 / GMI1000) (Ralstonia solanacearum): azoR, FMN-dependent NADH:quinone oxidoreductase (Q8XQG9; by sequence model)
- Rhizobium etli (strain ATCC 51251 / DSM 11541 / JCM 21823 / NBRC 15573 / CFN 42): azoR2, FMN-dependent NADH:quinone oxidoreductase 2 (Q2K196; by sequence model); azoR1, FMN-dependent NADH:quinone oxidoreductase 1 (Q2K9C7; by sequence model)
- Rhizobium johnstonii (strain DSM 114642 / LMG 32736 / 3841) (Rhizobium leguminosarum bv. viciae): azoR, FMN-dependent NADH:quinone oxidoreductase (Q1MHV8; by sequence model)
- Rhizobium leguminosarum bv. trifolii (strain WSM2304): azoR, FMN-dependent NADH:quinone oxidoreductase (B5ZZC8; by sequence model)
- Rhizobium meliloti (strain 1021) (Ensifer meliloti) (Sinorhizobium meliloti): azoR, FMN-dependent NADH:quinone oxidoreductase (Q92QI7; by sequence model)
- Rhodococcus erythropolis (strain PR4 / NBRC 100887): azoR, FMN-dependent NADH:quinone oxidoreductase (C0ZT83; by sequence model)
- Rhodopseudomonas palustris (strain BisB18): azoR, FMN-dependent NADH:quinone oxidoreductase (Q215Z0; by sequence model)
- Ruegeria pomeroyi (strain ATCC 700808 / DSM 15171 / DSS-3) (Silicibacter pomeroyi): azoR, FMN-dependent NADH:quinone oxidoreductase (Q5LXG9; by sequence model)
- Ruminiclostridium cellulolyticum (strain ATCC 35319 / DSM 5812 / JCM 6584 / H10) (Clostridium cellulolyticum): azoR, FMN-dependent NADH:quinone oxidoreductase (B8I799; by sequence model)
- Saccharophagus degradans (strain 2-40 / ATCC 43961 / DSM 17024): azoR, FMN-dependent NADH:quinone oxidoreductase (Q21E80; by sequence model)
- Salmonella arizonae (strain ATCC BAA-731 / CDC346-86 / RSK2980): azoR, FMN-dependent NADH:quinone oxidoreductase (A9MQU9; by sequence model)
- Salmonella choleraesuis (strain SC-B67): azoR, FMN-dependent NADH:quinone oxidoreductase (Q57P18; by sequence model)
- Salmonella paratyphi A (strain ATCC 9150 / SARB42): azoR, FMN-dependent NADH:quinone oxidoreductase (Q5PHS8; by sequence model)
- Salmonella paratyphi B (strain ATCC BAA-1250 / SPB7): azoR, FMN-dependent NADH:quinone oxidoreductase (A9MXQ2; by sequence model)
- Salmonella typhi: azoR, FMN-dependent NADH:quinone oxidoreductase (P63463; by sequence model)
- Salmonella typhimurium (strain LT2 / SGSC1412 / ATCC 700720): azoR, FMN-dependent NADH:quinone oxidoreductase (P63462; by sequence model)
- Shewanella amazonensis (strain ATCC BAA-1098 / SB2B): azoR, FMN-dependent NADH:quinone oxidoreductase (A1SB44; by sequence model)
- Shewanella baltica (strain OS155 / ATCC BAA-1091): azoR, FMN-dependent NADH:quinone oxidoreductase (A3CZE0; by sequence model)
- Shewanella baltica (strain OS185): azoR, FMN-dependent NADH:quinone oxidoreductase (A6WI50; by sequence model)
- Shewanella baltica (strain OS195): azoR, FMN-dependent NADH:quinone oxidoreductase (A9KXA9; by sequence model)
- Shewanella baltica (strain OS223): azoR, FMN-dependent NADH:quinone oxidoreductase (B8E4C0; by sequence model)
- Shewanella denitrificans (strain OS217 / ATCC BAA-1090 / DSM 15013): azoR, FMN-dependent NADH:quinone oxidoreductase (Q12IH3; by sequence model)
- Shewanella frigidimarina (strain NCIMB 400): azoR, FMN-dependent NADH:quinone oxidoreductase (Q088W8; by sequence model)
- Shewanella loihica (strain ATCC BAA-1088 / PV-4): azoR, FMN-dependent NADH:quinone oxidoreductase (A3QIU7; by sequence model)
- Shewanella oneidensis (strain ATCC 700550 / JCM 31522 / CIP 106686 / LMG 19005 / NCIMB 14063 / MR-1): azoR, FMN-dependent NADH:quinone oxidoreductase (Q8E990; by sequence model)
- Shewanella putrefaciens (strain CN-32 / ATCC BAA-453): azoR, FMN-dependent NADH:quinone oxidoreductase (A4Y2H2; by sequence model)
- Shewanella sediminis (strain HAW-EB3): azoR, FMN-dependent NADH:quinone oxidoreductase (A8FPZ7; by sequence model)
- Shewanella sp. (strain ANA-3): azoR, FMN-dependent NADH:quinone oxidoreductase (A0KRZ0; by sequence model)
- Shewanella sp. (strain MR-4): azoR, FMN-dependent NADH:quinone oxidoreductase (Q0HNG6; by sequence model)
- Shewanella sp. (strain MR-7): azoR, FMN-dependent NADH:quinone oxidoreductase (Q0HQC2; by sequence model)
- Shewanella sp. (strain W3-18-1): azoR, FMN-dependent NADH:quinone oxidoreductase (A1REN3; by sequence model)
- Shigella boydii serotype 4 (strain Sb227): azoR, FMN-dependent NADH:quinone oxidoreductase (Q320H8; by sequence model)
- Shigella dysenteriae serotype 1 (strain Sd197): azoR, FMN-dependent NADH:quinone oxidoreductase (Q32FL5; by sequence model)
- Shigella flexneri: azoR, FMN-dependent NADH:quinone oxidoreductase (Q83R81; by sequence model)
- Shigella flexneri serotype 5b (strain 8401): azoR, FMN-dependent NADH:quinone oxidoreductase (Q0T407; by sequence model)
- Shigella sonnei (strain Ss046): azoR, FMN-dependent NADH:quinone oxidoreductase (Q3Z1D9; by sequence model)
- Shouchella clausii (strain KSM-K16) (Alkalihalobacillus clausii): azoR, FMN-dependent NADH:quinone oxidoreductase (Q5WB95; by sequence model)
- Sinorhizobium fredii (strain NBRC 101917 / NGR234): azoR, FMN-dependent NADH:quinone oxidoreductase (C3MAW0; by sequence model)
- Sinorhizobium medicae (strain WSM419) (Ensifer medicae): azoR, FMN-dependent NADH:quinone oxidoreductase (A6U839; by sequence model)
- Sodalis glossinidius (strain morsitans): azoR, FMN-dependent NADH:quinone oxidoreductase (Q2NSV8; by sequence model)
- Staphylococcus aureus: azo1, FMN-dependent NADPH-azoreductase (Q50H63)
- Staphylococcus aureus (strain COL): azoR, FMN-dependent NADH:quinone oxidoreductase (Q5HJG8; by sequence model)
- Staphylococcus aureus (strain JH1): azoR, FMN-dependent NADH:quinone oxidoreductase (A6TXZ6; by sequence model)
- Staphylococcus aureus (strain JH9): azoR, FMN-dependent NADH:quinone oxidoreductase (A5IP80; by sequence model)
- Staphylococcus aureus (strain MRSA252): azoR, FMN-dependent NADH:quinone oxidoreductase (Q6GKA4; by sequence model)
- Staphylococcus aureus (strain MSSA476): azoR, FMN-dependent NADH:quinone oxidoreductase (Q6GCR4; by sequence model)
- Staphylococcus aureus (strain MW2): azoR, FMN-dependent NADH:quinone oxidoreductase (Q8NYK7; by sequence model)
- Staphylococcus aureus (strain Mu3 / ATCC 700698): azoR, FMN-dependent NADH:quinone oxidoreductase (A7WXK6; by sequence model)
- Staphylococcus aureus (strain Mu50 / ATCC 700699): azoR, FMN-dependent NADH:quinone oxidoreductase (Q932K5; by sequence model)
- Staphylococcus aureus (strain N315): azoR, FMN-dependent NADH:quinone oxidoreductase (Q99X11; by sequence model)
- Staphylococcus aureus (strain NCTC 8325 / PS 47): azoR, FMN-dependent NADH:quinone oxidoreductase (Q2G1F2; by sequence model)
- Staphylococcus aureus (strain USA300 / TCH1516): azoR, FMN-dependent NADH:quinone oxidoreductase (A8Z0H0; by sequence model)
- Staphylococcus aureus (strain USA300): azoR, FMN-dependent NADH:quinone oxidoreductase (Q2FK58; by sequence model)
- Staphylococcus aureus (strain bovine RF122 / ET3-1): azoR, FMN-dependent NADH:quinone oxidoreductase (Q2YV20; by sequence model)
- Staphylococcus carnosus (strain TM300): azoR, FMN-dependent NADH:quinone oxidoreductase (B9DKM7; by sequence model)
- Staphylococcus haemolyticus (strain JCSC1435): azoR, FMN-dependent NADH:quinone oxidoreductase (Q4L9I0; by sequence model)
- Stenotrophomonas maltophilia (strain K279a): azoR, FMN-dependent NADH:quinone oxidoreductase (B2FKE2; by sequence model)
- Streptococcus agalactiae serotype III (strain NEM316): azoR, FMN-dependent NADH:quinone oxidoreductase (Q8E797; by sequence model)
- Streptococcus agalactiae serotype Ia (strain ATCC 27591 / A909 / CDC SS700): azoR, FMN-dependent NADH:quinone oxidoreductase (Q3K3B0; by sequence model)
- Streptococcus agalactiae serotype V (strain ATCC BAA-611 / 2603 V/R): azoR, FMN-dependent NADH:quinone oxidoreductase (Q8E1T4; by sequence model)
- Streptococcus suis (strain 98HAH33): azoR, FMN-dependent NADH:quinone oxidoreductase (A4W2Z7; by sequence model)
- Streptomyces avermitilis (strain ATCC 31267 / DSM 46492 / JCM 5070 / NBRC 14893 / NCIMB 12804 / NRRL 8165 / MA-4680): azoR, FMN-dependent NADH:quinone oxidoreductase (Q82FB5; by sequence model)
- Streptomyces coelicolor (strain ATCC BAA-471 / A3(2) / M145): azoR, FMN-dependent NADH:quinone oxidoreductase (Q9S1U6; by sequence model)
- Thiobacillus denitrificans (strain ATCC 25259 / T1): azoR, FMN-dependent NADH:quinone oxidoreductase (Q3SJT0; by sequence model)
- Tolumonas auensis (strain DSM 9187 / NBRC 110442 / TA 4): azoR, FMN-dependent NADH:quinone oxidoreductase (C4LEW9; by sequence model)
- Trichlorobacter lovleyi (strain ATCC BAA-1151 / DSM 17278 / SZ) (Geobacter lovleyi): azoR, FMN-dependent NADH:quinone oxidoreductase (B3E8C4; by sequence model)
- Trichormus variabilis (strain ATCC 29413 / PCC 7937) (Anabaena variabilis): azoR1, FMN-dependent NADH:quinone oxidoreductase 1 (Q3M1N6; by sequence model); azoR2, FMN-dependent NADH:quinone oxidoreductase 2 (Q3MEA0; by sequence model)
- Vibrio parahaemolyticus serotype O3:K6 (strain RIMD 2210633): azoR, FMN-dependent NADH:quinone oxidoreductase (Q87PP9; by sequence model)
- Vibrio vulnificus (strain CMCP6): azoR, FMN-dependent NADH:quinone oxidoreductase (Q8DA68; by sequence model)
- Vibrio vulnificus (strain YJ016): azoR, FMN-dependent NADH:quinone oxidoreductase (Q7MK12; by sequence model)
- Xanthobacter versatilis: azoR, FMN-dependent NADH:quinone oxidoreductase (A7IDY1; by sequence model)
- Xanthomonas campestris pv. campestris (strain ATCC 33913 / DSM 3586 / NCPPB 528 / LMG 568 / P 25): azoR, FMN-dependent NADH:quinone oxidoreductase (P58904; by sequence model)
- Xanthomonas citri pv. citri (strain 306): azoR1, FMN-dependent NADH:quinone oxidoreductase 1 (P58902; by sequence model); azoR2, FMN-dependent NADH:quinone oxidoreductase 2 (P58903; by sequence model)
- Xanthomonas euvesicatoria pv. vesicatoria (strain 85-10) (Xanthomonas campestris pv. vesicatoria): azoR2, FMN-dependent NADH:quinone oxidoreductase 2 (Q3BNP7; by sequence model); azoR1, FMN-dependent NADH:quinone oxidoreductase 1 (Q3BUY7; by sequence model)
- Xanthomonas oryzae pv. oryzae (strain KACC10331 / KXO85): azoR, FMN-dependent NADH:quinone oxidoreductase (Q5H0Z4; by sequence model)
- Xanthomonas oryzae pv. oryzae (strain MAFF 311018): azoR, FMN-dependent NADH:quinone oxidoreductase (Q2P3X9; by sequence model)
- Yersinia enterocolitica serotype O:8 / biotype 1B (strain NCTC 13174 / 8081): azoR, FMN-dependent NADH:quinone oxidoreductase (A1JN84; by sequence model)
- Yersinia pestis: azoR, FMN-dependent NADH:quinone oxidoreductase (Q8ZE60; by sequence model)
- Yersinia pestis (strain Pestoides F): azoR, FMN-dependent NADH:quinone oxidoreductase (A4TIW7; by sequence model)
- Yersinia pestis bv. Antiqua (strain Antiqua): azoR, FMN-dependent NADH:quinone oxidoreductase (Q1C7D4; by sequence model)
- Yersinia pestis bv. Antiqua (strain Nepal516): azoR, FMN-dependent NADH:quinone oxidoreductase (Q1CIR9; by sequence model)
- Yersinia pseudotuberculosis serotype I (strain IP32953): azoR, FMN-dependent NADH:quinone oxidoreductase (Q66A90; by sequence model)
- Yersinia pseudotuberculosis serotype O:1b (strain IP 31758): azoR, FMN-dependent NADH:quinone oxidoreductase (A7FHR1; by sequence model)

Literature: PMID:23795903, PMID:18337254, PMID:16511052, PMID:11583992
